Deleted entry
EC 1.13.12.11
Class: Oxidoreductases > Acting on single donors with incorporation of molecular oxygen (oxygenases) > With incorporation of one atom of oxygen (internal monooxygenases or internal mixed-function oxidases)

Comment:
Deleted entry: methylphenyltetrahydropyridine N-monooxygenase. The activity is due to EC 1.14.13.8, flavin-containing monooxygenase

History:
EC 1.13.12.11 created 1992, deleted 2006
